MNXR171677: cyclohexane-1-carbonyl-CoA reductase (NADP(+))

Reaction: H(+) (MNXM1) + NADPH (MNXM738702) + (5S)-5-hydroxycyclohex-1-ene-1-carbonyl-CoA (MNXM747785) = NADP(+) (MNXM5) + (3S)-3-hydroxycyclohexane-1-carbonyl-CoA (MNXM747786)
Mass and charge balanced.
EC numbers: 1.3.1.120 (cyclohexane-1-carbonyl-CoA reductase (NADP(+)))

The same reaction in each source database:
- MetaCyc RXN-20421: (3S)-3-hydroxycyclohexane-1-carbonyl-CoA + NADP+ <= (5S)-5-hydroxycyclohex-1-ene-1-carbonyl-CoA + NADPH + H+
- Rhea 61580: (3S)-3-hydroxycyclohexane-1-carbonyl-CoA + NADP(+) = (5S)-5-hydroxycyclohex-1-ene-1-carbonyl-CoA + NADPH + H(+)
